Phf2 (PHD finger protein 2)
Mus musculus, TRRUST v2

Content: regulatory links found by sentence-based text mining and checked by hand

Targets, direction not stated (1):
- Sox9 (SRY (sex determining region Y)-box 9): PMID 24276541
